Organism: Clostridium acetobutylicum (strain ATCC 824 / DSM 792 / JCM 1419 / IAM 19013 / LMG 5710 / NBRC 13948 / NRRL B-527 / VKM B-1787 / 2291 / W)

Sub-pathway: spermidine from putrescine
Step 1 of 1: Polyamine aminopropyltransferase, gene speE (CA_C2602), UniProt Q97FX3, EC 2.5.1.16
  S-adenosyl 3-(methylsulfanyl)propylamine + putrescine = S-methyl-5'-thioadenosine + spermidine + H(+) [RHEA:12721]
  Location: Cytoplasm
  Function: Catalyzes the irreversible transfer of a propylamine group from the amino donor S-adenosylmethioninamine (decarboxy-AdoMet) to putrescine (1,4-diaminobutane) to yield spermidine.
  Evidence for the pathway: by sequence model

Pathway: spermidine biosynthesis (amine and polyamine biosynthesis) in Clostridium acetobutylicum (strain ATCC 824 / DSM 792 / JCM 1419 / IAM 19013 / LMG 5710 / NBRC 13948 / NRRL B-527 / VKM B-1787 / 2291 / W).
